Curated chemical-gene interactions, Comparative Toxicogenomics Database
Organism: Macaca fascicularis

Interactions in context:
- ABCC1 protein results in decreased susceptibility to the compound (PMID 12657726)

Compound: Vincristine (MeSH D014750)
